MNXR164998: reaction in the MetaNetX namespace

Reaction: 2 H(+) (MNXM1) + a [protein]-oxyoxazolidine intermediate (MNXM743975) = a [protein]-ester intermediate (MNXM744025)
Mass and charge balanced.
Compounds:
- H(+) (MNXM1; mnx:PROTON), H, charge 1, SMILES [H+]
- a [protein]-oxyoxazolidine intermediate (MNXM743975; metacycM:Oxyoxazolidine-Intermediate), C5H6N2O3*3, charge -1, SMILES [*]NC([*])C1([O-])NC(C([*])=O)CO1
- a [protein]-ester intermediate (MNXM744025; metacycM:Pyruvoyl-Group-Ester-Intermediate), C5H8N2O3*3, charge 1, SMILES [*]NC([*])C(=O)OCC([NH3+])C([*])=O

The same reaction in each source database:
- MetaCyc RXN-20656: a [protein]-oxyoxazolidine intermediate + 2 H+ => a [protein]-ester intermediate
